Pathway: 2-deoxy-D-ribose 1-phosphate degradation
Organism: Lysinibacillus sphaericus (strain C3-41)

Class: Carbohydrate degradation

Sub-pathway: D-glyceraldehyde 3-phosphate and acetaldehyde from 2-deoxy-alpha-D-ribose 1-phosphate
Step 2 of 2: Deoxyribose-phosphate aldolase, gene deoC (Bsph_3728), UniProt B1HTK8, EC 4.1.2.4
  2-deoxy-D-ribose 5-phosphate = D-glyceraldehyde 3-phosphate + acetaldehyde [RHEA:12821]
  Location: Cytoplasm
  Evidence for the pathway: by sequence model
